Molecular mechanism
Dihydroartemisinin exerts antitumour activity by blocking SIRT2-IGFBP1-induced PI3K/AKT/mTOR signal transduction in liver cancer. Zhengbin Chai, et al. Sci Rep. 2026;16(NA). PMC13260731, F7

Schematic diagram of the molecular mechanism. DHA promotes the ubiquitin–proteasome degradation of SIRT2, which suppresses the SIRT2-mediated transcriptional upregulation of IGFBP1. The reduction of IGFBP1 secretion blocks the activation of the downstream PI3K/AKT/mTOR signalling pathway, ultimately inhibiting liver cancer cell proliferation and survival

Candidate Homo sapiens genes, from OCR of the figure and alias matching: SIRT2, IGFBP1, MTOR
